# HTR1D
Organism: Homo sapiens
Protein name: 5-hydroxytryptamine receptor 1D

Receptors in cell-cell communication lists:
- HTR1A (5-hydroxytryptamine receptor 1A): listed by Cellinker (via LIANA)